Organism: Streptococcus pneumoniae (strain ATCC 700669 / Spain 23F-1)

Sub-pathway: CoA from (R)-pantothenate
Step 1 of 5: Pantothenate kinase, gene coaA (SPN23F07600), UniProt B8ZNP1, EC 2.7.1.33
  (R)-pantothenate + ATP = (R)-4'-phosphopantothenate + ADP + H(+) [RHEA:16373]
  Location: Cytoplasm
  Evidence for the pathway: by sequence model
Step 4 of 5: Phosphopantetheine adenylyltransferase, gene coaD (SPN23F19890), UniProt B8ZNX4, EC 2.7.7.3
  (R)-4'-phosphopantetheine + ATP + H(+) = 3'-dephospho-CoA + diphosphate [RHEA:19801]
  Cofactors: Mg(2+)
  Location: Cytoplasm
  Evidence for the pathway: by sequence model

Pathway: coenzyme A biosynthesis (cofactor biosynthesis) in Streptococcus pneumoniae (strain ATCC 700669 / Spain 23F-1).
